Complex: Dynein complex
Species: Homo sapiens
Database: CORUM
Description: In neurons, most autophagosomes are generated in the axon tip and undergo a dynein-mediated retrograde transport to the soma (PMID:32397599).
Functions: cytoskeleton-dependent intracellular transport
Cell line: HEK 293 cells
Purification: pull down
Reference: PMID 17403682

Subunits (4):
- DYNC1H1 (dynein cytoplasmic 1 heavy chain 1): Cytoplasmic dynein 1 heavy chain 1
- DYNC1I1 (dynein cytoplasmic 1 intermediate chain 1): Cytoplasmic dynein 1 intermediate chain 1
- DYNC1LI1 (dynein cytoplasmic 1 light intermediate chain 1): Cytoplasmic dynein 1 light intermediate chain 1
- DYNLL1 (dynein light chain LC8-type 1): Dynein light chain 1, cytoplasmic
